COMMD3 (Homo sapiens): relations recorded in Comparative Toxicogenomics Database

COMMD3 is affected by 1-nitropyrene [PMID 19041380]; 17beta-estradiol [PMID 23019147]; 5-aza-2'-deoxycytidine [PMID 23300844]; Resveratrol [PMID 23557933]; Selenium [PMID 19244175]; Vitamin E [PMID 19244175]; aflatoxin B1 [PMID 27153756]; all-trans-retinoic acid [PMID 21934132]; benzo[a]pyrene [PMID 27901495]; carbamazepine [PMID 25979313]; cisplatin [PMID 23300844]; copper(II) chloride [PMID 17211630]; copper(II) sulfate [PMID 19549813]; dicrotophos [PMID 28302478]; ivermectin [PMID 32959892]; methylparaben [PMID 31745603]; nickel sulfate [PMID 22714537]; paracetamol [PMID 21420995]; potassium chromate [PMID 22714537]; sodium arsenite [PMID 30528433]; valproic acid [PMID 23179753, 24935251, 25979313, 28001369, 29154799]; vorinostat [PMID 27188386].